GATA5: pathway-derived functional interactions
Reactome functional interaction network. Organism: Homo sapiens.

- GATA5 is functionally linked, without direction, to [same complex, shared input] ZFPM1, ZFPM2.